MNXR155079: CDP-diacylglycerol: myo-inositol 3-phosphatidyl transferase (20:5(5Z,8Z,11Z,14Z,17Z)/16:0)

Reaction: CDP-1,2-diacyl-sn-glycerol(20:5(5Z,8Z,11Z,14Z,17Z)/16:0) (MNXM1092667) + myo-inositol (MNXM1105941) = Phosphatidylinositol(20:5(5Z,8Z,11Z,14Z,17Z)/16:0) (MNXM1093621) + CMP (MNXM1103302)
Not balanced or not checked.
Compounds:
- CDP-1,2-diacyl-sn-glycerol(20:5(5Z,8Z,11Z,14Z,17Z)/16:0) (MNXM1092667; biggM:cdp12dgr205n3160)
- myo-inositol (MNXM1105941; chebi:17268), C6H12O6, charge 0, SMILES O[C@H]1[C@H](O)[C@@H](O)[C@H](O)[C@@H](O)[C@H]1O
- Phosphatidylinositol(20:5(5Z,8Z,11Z,14Z,17Z)/16:0) (MNXM1093621; biggM:pail205n3160)
- CMP (MNXM1103302; chebi:60377), C9H12N3O8P, charge -2, SMILES NC1=NC(=O)N([C@@H]2O[C@H](COP(=O)([O-])[O-])[C@@H](O)[C@H]2O)C=C1

The same reaction in each source database:
- BiGG CDIPT_EPA_PALM_c (CDP-diacylglycerol: myo-inositol 3-phosphatidyl transferase (20:5(5Z,8Z,11Z,14Z,17Z)/16:0)): CMP C9H12N3O8P + H+ + Phosphatidylinositol(20:5(5Z,8Z,11Z,14Z,17Z)/16:0) = Myo-Inositol + CDP-1,2-diacyl-sn-glycerol(20:5(5Z,8Z,11Z,14Z,17Z)/16:0)
